Organism: Yersinia pestis bv. Antiqua (strain Angola)

Sub-pathway: protein N(6)-(lipoyl)lysine from octanoyl-[acyl-carrier-protein]
Step 2 of 2: Lipoyl synthase, gene lipA (YpAngola_A1855), UniProt A9R703, EC 2.8.1.8
  [[Fe-S] cluster scaffold protein carrying a second [4Fe-4S](2+) cluster] + N(6)-octanoyl-L-lysyl-[protein] + 2 oxidized [2Fe-2S]-[ferredoxin] + 2 S-adenosyl-L-methionine + 4 H(+) = [[Fe-S] cluster scaffold protein] + N(6)-[(R)-dihydrolipoyl]-L-lysyl-[protein] + 4 Fe(3+) + 2 hydrogen sulfide + 2 5'-deoxyadenosine + 2 L-methionine + 2 reduced [2Fe-2S]-[ferredoxin] [RHEA:16585]
  Cofactors: [4Fe-4S] cluster
  Location: Cytoplasm
  Function: Catalyzes the radical-mediated insertion of two sulfur atoms into the C-6 and C-8 positions of the octanoyl moiety bound to the lipoyl domains of lipoate-dependent enzymes, thereby converting the octanoylated domains into lipoylated derivatives.
  Evidence for the pathway: by sequence model

Pathway: protein lipoylation via endogenous pathway (protein modification) in Yersinia pestis bv. Antiqua (strain Angola).
